Organism: Zea mays (Maize)

Sub-pathway: all-trans-phytoene from geranylgeranyl diphosphate
Step 1 of 1: Phytoene synthase 1, chloroplastic, gene PSY1, UniProt P49085, EC 2.5.1.32
  2 (2E,6E,10E)-geranylgeranyl diphosphate => 15-cis-phytoene + 2 diphosphate [RHEA:34475] PMID:15247400
  2 (2E,6E,10E)-geranylgeranyl diphosphate => (1R,2R,3R)-prephytoene diphosphate + diphosphate [RHEA:22296] PMID:15247400
  (1R,2R,3R)-prephytoene diphosphate => 15-cis-phytoene + diphosphate [RHEA:34479] PMID:15247400
  Location: Plastid, chloroplast stroma
  Function: Catalyzes the conversion of geranylgeranyl diphosphate to phytoene. Mediates the first committed step in carotenoid biosynthesis.
  Evidence for the pathway: curator inference

Pathway: phytoene biosynthesis (carotenoid biosynthesis) in Zea mays (Maize).
